Etoposide
Bos taurus, Comparative Toxicogenomics Database, MeSH D005047

Interactions in context:
- ABCC1 protein results in decreased susceptibility to Etoposide (PMID 12067707)
